YKR104W (SGD:S000001812)
Organism: Saccharomyces cerevisiae S288C
Type: Gene Ontology causal activity model

Annotated activities:
- YKR104W has no recorded molecular function [no data found: GO_REF:0000015]
- YKR104W acts in transmembrane transport [sequence similarity: PMID 9020838]
Other statements:
- YKR104W (located in membrane) [sequence similarity: PMID 9020838]